MNXR174370: (1->3)-(1->4)-alpha-D-glucan 4-glucanohydrolase

Reaction: (2R,3R,4S,5S,6R)-2-[(2R,3R,4S,5R,6R)-3,5-Dihydroxy-2-(hydroxymethyl)-6-[(2R,3S,4R,5R)-4,5,6-trihydroxy-2-(hydroxymethyl)oxan-3-yl]oxyoxan-4-yl]oxy-6-(hydroxymethyl)oxane-3,4,5-triol (MNXM14798) + nigerose (MNXM2409) = Nigerans (MNXM732216)
Not balanced or not checked.
Compounds:
- (2R,3R,4S,5S,6R)-2-[(2R,3R,4S,5R,6R)-3,5-Dihydroxy-2-(hydroxymethyl)-6-[(2R,3S,4R,5R)-4,5,6-trihydroxy-2-(hydroxymethyl)oxan-3-yl]oxyoxan-4-yl]oxy-6-(hydroxymethyl)oxane-3,4,5-triol (MNXM14798; chebi:151047), C18H32O16, charge 0, SMILES OC[C@H]1O[C@H](O[C@@H]2[C@@H](O)[C@@H](O[C@H]3[C@H](O)[C@@H](O)C(O)O[C@@H]3CO)O[C@H](CO)[C@H]2O)[C@H](O)[C@@H](O)[C@@H]1O
- nigerose (MNXM2409; chebi:7570), C12H22O11, charge 0, SMILES OC[C@H]1O[C@H](O[C@H]2[C@H](O)[C@@H](CO)OC(O)[C@@H]2O)[C@H](O)[C@@H](O)[C@@H]1O
- Nigerans (MNXM732216; seedM:cpd27669), C18H30O16*2, charge 0, SMILES [*]O[C@H]1O[C@H](CO)[C@@H](O)[C@H](O[C@H]2O[C@H](CO)[C@@H](O[C@H]3O[C@H](CO)[C@@H](O)[C@H](O[*])[C@H]3O)[C@H](O)[C@H]2O)[C@H]1O
EC numbers: 3.2.1.61 (mycodextranase)

The same reaction in each source database:
- ModelSEED rxn17980 ((1->3)-(1->4)-alpha-D-glucan 4-glucanohydrolase; 1,3-1,4-alpha-D-glucan 4-glucanohydrolase; 3.2.1.61-RXN.c; mycodextranase): Nigerans = Nigerose + 4-alpha-D-nigerosylglucose
